Organism: Pseudomonas aeruginosa PAO1
Source: PAMDB

## Proteins
ADP-ribose pyrophosphatase (nudF, PA4971); AMP nucleosidase (amn, PA3970); Adenine phosphoribosyltransferase (apt, PA1543); Adenylate cyclase (cyaA, PA5272); Adenylate kinase (adk, PA3686); Adenylosuccinate lyase (purB, PA2629); Adenylosuccinate synthetase (purA, PA4938); Adenylyl-sulfate kinase (cysC, PA1393); Amidophosphoribosyltransferase (purF, PA3108); Anaerobic ribonucleoside-triphosphate reductase (nrdD, PA1920); Bifunctional (p)ppGpp synthase/hydrolase SpoT (spoT, PA5338); Bifunctional purine biosynthesis protein purH (purH, PA4854); Bis(5'-nucleosyl)-tetraphosphatase [symmetrical] (apaH, PA0590); Carbamate kinase (arcC, PA5173); DNA polymerase I (polA, PA5493); DNA polymerase II (polB, PA1886); DNA polymerase III subunit alpha (dnaE, PA3640); DNA polymerase III subunit beta (dnaN, PA0002); DNA polymerase III subunit chi (holC, PA3832); DNA polymerase III subunit delta (holA, PA3989); DNA polymerase III subunit delta' (holB, PA2961); DNA polymerase III subunit epsilon (dnaQ, PA1816); DNA polymerase III subunit tau (dnaX, PA1532); DNA polymerase IV (dinB, PA0923); DNA-directed RNA polymerase subunit alpha (rpoA, PA4238); DNA-directed RNA polymerase subunit beta (rpoB, PA4270); DNA-directed RNA polymerase beta* chain (rpoC, PA4269); DNA-directed RNA polymerase subunit omega (rpoZ, PA5337); Deoxyguanosinetriphosphate triphosphohydrolase (dgt, PA1124); Exopolyphosphatase (ppx, PA5241); GMP synthase [glutamine-hydrolyzing] (guaA, PA3769); GTP pyrophosphokinase (relA, PA0934); Guanine deaminase (guaD, PA1521); Guanylate kinase (gmk, PA5336); Inosine-5'-monophosphate dehydrogenase (guaB, PA3770); Multifunctional protein surE (surE, PA3625); Nucleoside diphosphate kinase (ndk, PA3807); Nucleoside-triphosphatase rdgB (rdgB, PA0387); PaoABC aldehyde oxidoreductase, 2Fe-2S subunit (paoA, PA1931); Phosphoglucomutase (pgm, PA5131); Phosphoribosylamine--glycine ligase (purD, PA4855); Phosphoribosylaminoimidazole carboxylase ATPase subunit (purK, PA5425); Phosphoribosylaminoimidazole carboxylase catalytic subunit (purE, PA5426); Phosphoribosylaminoimidazole-succinocarboxamide synthase (purC, PA1013); Phosphoribosylformylglycinamidine cyclo-ligase (purM, PA0945); Phosphoribosylformylglycinamidine synthase (purL, PA3763); Phosphoribosylglycinamide formyltransferase (purN, PA0944); Phosphoribosylglycinamide formyltransferase 2 (purT, PA3751); Polyribonucleotide nucleotidyltransferase (pnp, PA4740); Protein mazG (mazG, PA0935); Putative xanthine dehydrogenase yagS FAD-binding subunit (yagS, PA1932); Pyruvate kinase I (pykF, PA1498); Pyruvate kinase II (pykA, PA4329); Ribonucleoside-diphosphate reductase 1 subunit alpha (nrdA, PA1156); Ribonucleoside-diphosphate reductase 1 subunit beta (nrdB, PA1155); Ribose-phosphate pyrophosphokinase (prs, PA4670); Sulfate adenylyltransferase subunit 1 (cysN, PA4442); Sulfate adenylyltransferase subunit 2 (cysD, PA4443); Ureidoglycolate hydrolase (allA, PA1514); Xanthine dehydrogenase FAD-binding subunit (xdhB, PA1523); Xanthine dehydrogenase molybdenum-binding subunit (xdhA, PA1524)

## Metabolites
(S)-Ureidoglycolic acid; 2'-Deoxyguanosine 5'-monophosphate; 2'-Deoxyinosine triphosphate; 5'-Phosphoribosyl-N-formylglycineamide; 5-Amino-1-(5-phospho-D-ribosyl)imidazole-4-carboxylate; 5-Amino-4-imidazolecarboxyamide; 5-Aminoimidazole ribonucleotide; 5-Phosphoribosylamine; 5-carboxyamino-1-(5-phospho-D-ribosyl)imidazole; ADP; AICAR; Adenine; Adenosine; Adenosine 3',5'-diphosphate; Adenosine diphosphate ribose; Adenosine monophosphate; Adenosine phosphosulfate; Adenosine triphosphate; Adenylsuccinic acid; Ammonia; Carbamoylphosphate; Carbon dioxide; Cyclic AMP; Cyclic GMP; D-Ribose-5-phosphate; D-Ribulose 5-phosphate; DIDP; DIMP; Deoxyadenosine; Deoxyadenosine monophosphate; Deoxyguanosine; Deoxyinosine; Diadenosine tetraphosphate; Fumaric acid; Glucose 1-phosphate; Glucose 6-phosphate; Glycine; Glycineamideribotide; Glyoxylic acid; Guanine; Guanosine; Guanosine 3',5'-bis(diphosphate); Guanosine 3'-diphosphate 5'-triphosphate; Guanosine diphosphate; Guanosine monophosphate; Guanosine triphosphate; Hydrogen carbonate; Hydrogen ion; Hypoxanthine; IDP; Inosine; Inosine triphosphate; Inosinic acid; L-Aspartic acid; L-Glutamate; L-Glutamine; N10-Formyl-THF; NAD; NADH; NADP; NADPH; Phosphate; Phosphoadenosine phosphosulfate; Phosphoenolpyruvic acid; Phosphoribosyl formamidocarboxamide; Phosphoribosyl pyrophosphate; Phosphoribosylformylglycineamidine; Purine; Pyrophosphate; Pyruvic acid; Ribose; Ribose-1-phosphate; SAICAR; Sulfate; Tetrahydrofolic acid; Thioredoxin; Triphosphate; Urea; Uric acid; Uridine 5'-monophosphate; Water; Xanthine; Xanthosine; Xanthosine 5-triphosphate; Xanthylic acid; dATP; dGTP

Pathway: Purine metabolism (pae00230)